Relations of Homo sapiens MIR4481 in Comparative Toxicogenomics Database, through Pathway Commons

MIR4481 is affected by Lactic Acid [PMID 30851411]; cyclosporin A [PMID 27989131]; toluene [PMID 28245982].